Candidate Homo sapiens genes, from OCR of the figure and alias matching: PTEN, MTOR, EIF4E, CDK2, ACY1, ADAM10, TRIM21, SUMO3, PLA2G2D, LPCAT2

Caption: (A) Homoharringtonine (HHT) causes phosphorylated eukaryotic initiation factor 4E (p-eIF4E) to SUMOize more fully. Furthermore, the activity of Mcl-1, the target molecule of HHT-mediated p-eIF4E degradation, can be significantly decreased. (B) The relationship between cyclin-dependent kinase 2 (CDK2) and its partners was broken when HHT attached to the CDK2 protein. Subsequent interaction with tripartite motif 21 (Trim21) led to the autophagy-lysosome system-mediated degradation of the CDK2 protein. (C) The choline metabolism route is intimately linked to the HHT drug efficacy mechanism, and AL162417.1 has been identified as a critical gene. The ether lipid metabolism route is intimately linked to the HHT resistance mechanism, and PLA2G2D and LPCAT2 have been identified as key genes. (D) Notch, P53, and NF-KB signaling pathway-related molecules might be markedly upregulated by HHT alone. In contrast to the considerable suppression of HHT-induced activation of the NF-KB pathway, arsenic trioxide (ATO) coupled with HHT further increased P53
Paper: Homoharringtonine in the treatment of acute myeloid leukemia: A review. Siyu Shen, et al. Medicine (Baltimore). 2024 Nov 01;103(44). PMC11537654, F2
Pathway figure: Homoharringtonine (HHT) causes phosphorylated eukaryotic initiation factor 4E (p-eIF4E) to SUMOize more fully
